Metabolic pathways
The Human Serum Metabolome of Vitamin B-12 Deficiency and Repletion, and Associations with Neurological Function in Elderly Adults. Alex Brito, et al. J Nutr. 2017 Oct;147(10):1839-1849. PMC5610547, FIGURE 5

Metabolic pathways. 1: Role of vitamin B-12 in the mitochondria (acyl-CoA utilization). Acyl-CoAs are released into the cytoplasm. 2: Participation of vitamin B-12 in folate metabolism and methionine salvaging. 3: Acyl-CoA enters the peroxisome, where biosynthesis of plasmalogens occurs. 4: Phospholipid synthesis occurs in the endoplasmic reticulum. Vitamin B-12 is required for the mitochondrial-mediated conversion of methylmalonyl-CoA to succinyl-CoA. This conversion apparently results in the liberation of free CoA, which is consequently used to generate acylcarnitines (1). Vitamin B-12 and 5-methyltetrahydrofolate are cofactors required to methylate homocysteine into methionine, the primary precursor of the principal methyl donor, SAM (2). Inadequate vitamin B-12 availability results in a reduced remethylation potential of homocysteine, thereby limiting methionine pools and redirection of homocysteine into the transsulfuration pathway, a source of free cysteine for glutathione synthesis (1). Reduced methionine availability limits SAM biosynthesis. SAM participates in the biosynthesis of PCs and plasmalogen-PCs via the addition of 3 SAM-derived methyl groups to the phosphoethanolamine headgroup of PEs and plasmalogen-PEs (3 and 4). Perturbed generation of plasmalogens has been linked to demyelination and dysmyelination. Sphingomyelin, an important component of the myelin sheath, is generated through the transfer of the phosphocholine headgroup from PCs to ceramides (4). ADPS, 1-alkyldihydroxyacetone-3-phosphate synthetase; AH, denosylhomocysteinase; AT, acyltransferase; BAD, betaine aldehyde dehydrogenase; BCKDC, branched chain alpha-keto acid dehydrogenase complex; BHMT, betaine-homocysteine s-methyltransferase; B12, vitamin B-12; CAT, carnitine-acylcarnitine translocase; CBS, cystathionine beta synthase; CDEP, CDP-ethanolamine:1,2-diacylglycerol ethanolaminephosphotransferase; CDPT, CDP-choline-diacylglycerol phosphocholine transferase; CGL, cystathionine gamma lyase; CK, choline kinase; CO, choline oxidase; CS, ceramide synthase; CTC, CTP-choline cytidylyltransferase; CTP, phosphoethanolamine cytidylytransferase; DGL, diacylglyceride lipase; DHD, dihydroceramide desaturase; DNMT, DNA (cytosine-5)-methyltransferase 1; EK, ethanolamine kinase; FAR1, fatty acyl-reductase; GGS, gamma-glutamylcysteine synthase; GS, glutathione synthase; HMST, homocysteine s-methyltransferase; HoloTC, holotranscobalamin; MAT, s-adenosylmethionine synthetase; MCEE, methylmalonyl-CoA/ethylmalonyl-CoA epimerase; MCH, (S)-methylmalonyl-CoA hydrolase; Met, methionine; MGL, monoacylglyceride lipase; MMA, methylmalonic acid; MMCM, methylmalonyl-CoA mutase; MMCS, malonyl-CoA/methylmalonyl-CoA synthetase; MTAP, MTA phosphorylase; OX, oxidase; PC, phosphatidylcholine; PCC, propionyl-CoA carboxylase; PE, phosphatidylethanolamine; PENMT, phosphatidylethanolamine N-methyltransferase; PNP, purine-nucleoside phosphorylase; PSD, phosphatidylserine decarboxylase; PSS, phosphatidylserine synthase; ROS, reactive oxygen species; SAM, S-adenosylmethionine; SMS, sphingomyelin synthase; SS, spermidine synthetase; TGL, triacylglyceride lipase; tHcy, total plasma homocysteine; VLCFA, very-long-chain FA.

Automatic matches of the figure's words to Homo sapiens gene names (unchecked): BAD, CS, HP, SMS, MTAP
